Pathway figure: Simplified diagram of methionine metabolism (adapted from [])
Paper: The Contribution of Homocysteine Metabolism Disruption to Endothelial Dysfunction: State-of-the-Art. Ruben Esse, et al. Int J Mol Sci. 2019 Feb;20(4):867. PMC6412520, Figure 1
Possible Homo sapiens genes, matched automatically to the figure's text: HLA-DRB1, BHMT, MTHFR, CBS

Caption: Simplified diagram of methionine metabolism (adapted from []). Methionine is converted to S-adenosylmethionine (AdoMet) by ATP-L-methionine S-adenosyltransferase. AdoMet, serves as methyl group donor for methylation of DNA, proteins, and other biomolecules, generating S-adenosylhomocysteine (AdoHcy), which is hydrolyzed to homocysteine (Hcy) and adenosine. This hydrolysis is reversible, and AdoHcy synthesis is favored rather than its hydrolysis. Nevertheless, under normal conditions, Hcy will be rapidly removed ensuring the hydrolytic direction. The biochemical removal of Hcy is either through the transsulfuration pathway, whose rate-limiting step is catalyzed by cystathionine β-synthase (CBS), or by its remethylation to methionine. This remethylation can be folate-dependent (requiring the enzymatic activities of methionine synthase (MS) and 5,10-methylenetetrahydrofolate reductase (MTHFR)) or folate-independent (requiring the enzymatic activity of betaine-homocysteine methyltransferase (BHMT)).
